Relations of Homo sapiens 25-Hydroxyvitamin D3-26,23-lactone in Recon X, through Pathway Commons
These relations were computed from reaction records, so a cited paper may support only one of the underlying steps.

25-Hydroxyvitamin D3-26,23-lactone is produced from 25-Hydroxyvitamin D3-26,23-lactol [PMID 11012668].